Class: voltage-gated ion channel

Members:
Cav1.1: CACNA1S (calcium voltage-gated channel subunit alpha1 S)
Cav1.2: CACNA1C (calcium voltage-gated channel subunit alpha1 C)
Cav1.3: CACNA1D (calcium voltage-gated channel subunit alpha1 D)
Cav1.4: CACNA1F (calcium voltage-gated channel subunit alpha1 F)
Cav2.1: CACNA1A (calcium voltage-gated channel subunit alpha1 A)
Cav2.2: CACNA1B (calcium voltage-gated channel subunit alpha1 B)
Cav2.3: CACNA1E (calcium voltage-gated channel subunit alpha1 E)
Cav3.1: CACNA1G (calcium voltage-gated channel subunit alpha1 G)
Cav3.2: CACNA1H (calcium voltage-gated channel subunit alpha1 H)
Cav3.3: CACNA1I (calcium voltage-gated channel subunit alpha1 I)

Target family: Voltage-gated calcium channels  (CaV)